acyl-CoA hydrolysis

Source: MetaCyc pathway diagram

Processes:
1. H2O + a 2,3,4-saturated fatty acyl CoA => a 2,3,4-saturated fatty acid + H+ + coenzyme A
   catalysed by: lauroyl-CoA thioesterase [multifunctional]; TesA (inhibited by diisopropyl fluorophosphate [outer membrane-bounded periplasmic space])

Identifier: PWY-5148
